MNXR113829: (2E,6E)-farnesyl-diphosphate diphosphate-lyase (kunzeaol forming)

Reaction: diphosphate + kunzeaol = (2E,6E)-farnesyl diphosphate + H2O
Mass and charge balanced.
Compounds:
- diphosphate (MNXM11; chebi:33019), HO7P2, charge -3, SMILES [H]OP(=O)([O-])OP(=O)([O-])[O-]
- kunzeaol (MNXM127115; chebi:72776), C15H26O, charge 0, SMILES C/C1=C\[C@H](O)[C@@H](C(C)C)CC/C(C)=C/CC1
- (2E,6E)-farnesyl diphosphate (MNXM1363833; chebi:175763), C15H25O7P2, charge -3, SMILES CC(C)=CCC/C(C)=C/CC/C(C)=C/COP(=O)([O-])OP(=O)([O-])[O-]
- H2O (WATER; mnx:WATER), H2O, charge 0, SMILES [H]O[H]
EC numbers: 4.2.3.143 (kunzeaol synthase)

The same reaction in each source database:
- KEGG R10493 ((2E,6E)-farnesyl-diphosphate diphosphate-lyase (kunzeaol forming)): trans,trans-Farnesyl diphosphate + H2O <=> Kunzeaol + Diphosphate
- MetaCyc RXN-14375: (2E,6E)-farnesyl diphosphate + H2O => kunzeaol + diphosphate
- Rhea 36063: (2E,6E)-farnesyl diphosphate + H2O = kunzeaol + diphosphate
- ModelSEED rxn40278 ((2E,6E)-farnesyl-diphosphate diphosphate-lyase (kunzeaol forming)): H2O + Farnesyldiphosphate = PPi + H+ + Kunzeaol
